Organism: Escherichia coli (strain SMS-3-5 / SECEC)

Sub-pathway: putrescine from agmatine
Step 1 of 1: Agmatinase, gene speB (EcSMS35_3079), UniProt B1LDE6, EC 3.5.3.11
  agmatine + H2O = urea + putrescine [RHEA:13929]
  Cofactors: Mn(2+)
  Function: Catalyzes the formation of putrescine from agmatine.
  Evidence for the pathway: by sequence model

Pathway: putrescine biosynthesis via agmatine pathway (amine and polyamine biosynthesis) in Escherichia coli (strain SMS-3-5 / SECEC).
